# Mll2434 regulon

Organism: Bradyrhizobium japonicum USDA 110
Source: RegPrecise 3
Regulator type: Transcription factor
Size: 1 genes in 1 operons
Method: comparative genomics reconstruction; positions are relative to the first gene's start codon

Regulated operons:
- PF00892. Site: AACTGGCACC-(13)-ATCTGGCACT-(6)-GGTGCCAGCC at -92 (score 12.6). Genes: PF00892 (bll2900): Drug/metabolite transporter.

Regulator family: GntR/MocR
Regulator locus tag: blr2901
Regulog: Mll2434 - Rhizobiales
